MicroRNAs Regulate Cellular ATP Levels by Targeting Mitochondrial Energy Metabolism Genes during C2C12 Myoblast Differentiation
MicroRNAs Regulate Cellular ATP Levels by Targeting Mitochondrial Energy Metabolism Genes during C2C12 Myoblast Differentiation. Puntita Siengdee, et al. PLoS One. 2015;10(5):e0127850. PMC4444189, F6

Pearson correlation coefficient analysis identified a number of miRNAs-mRNA correlation interactions. Only those interactions in which both miRNAs and target mRNAs significantly associated with differentiation and ATP level (FDR < 0.1) during C2C12 myotube induction were utilized to model an miRNA-regulatory network (IPA pathway designer tool). White nodes indicate mRNA target; edges indicate regulatory interaction between miRNA and target gene. Solid line label denotes negative regulation with negative correlation interaction; dashed line denotes indirect positive regulation with positive correlation interaction.

Candidate Homo sapiens genes, from OCR of the figure and alias matching: NDUFS5, COX6A2, NDUFV1, NDUFB7, NDUFS4, COX4I2
Candidate Mus musculus genes, from OCR of the figure and alias matching: Ndufs5, Cox6a2, Mir301, Ndufv1, Ndufb7, Ndufs4, Cox4i2
